F-box and leucine-rich repeat protein 17
KEGG ortholog K10283
Symbol: FBXL17

Functional classification:
- KEGG Orthology (KO) > Brite Hierarchies > Protein families: genetic information processing > Ubiquitin system
- Ubiquitin system > Ubiquitin ligases (E3) > Multi subunit Ring-finger type E3 > SCF complex > Target recognizing subunit (F-box)

Genes in model organisms:
- Homo sapiens (human): FBXL17
- Mus musculus (house mouse): Fbxl17
- Rattus norvegicus (rat): Fbxl17
- Danio rerio (zebrafish): fbxl17

References:
- Tan MK et al. Parallel SCF adaptor capture proteomics reveals a role for SCFFBXL17 in NRF2 activation via BACH1 repressor turnover. Mol Cell 52:9-24 (2013) doi:10.1016/j.molcel.2013.08.018
